A pathway curated in 373 organisms.

Sub-pathway: CMP-3-deoxy-D-manno-octulosonate from 3-deoxy-D-manno-octulosonate and CTP
Step 1 of 1:
- 3-deoxy-manno-octulosonate cytidylyltransferase (EC 2.7.7.38), 367 proteins: 3-deoxy-alpha-D-manno-oct-2-ulosonate + CTP = CMP-3-deoxy-beta-D-manno-octulosonate + diphosphate
- 3-deoxy-manno-octulosonate cytidylyltransferase 1 (EC 2.7.7.38), 6 proteins: 3-deoxy-alpha-D-manno-oct-2-ulosonate + CTP = CMP-3-deoxy-beta-D-manno-octulosonate + diphosphate
- 3-deoxy-manno-octulosonate cytidylyltransferase 2 (EC 2.7.7.38), 6 proteins: 3-deoxy-alpha-D-manno-oct-2-ulosonate + CTP = CMP-3-deoxy-beta-D-manno-octulosonate + diphosphate
- 3-deoxy-manno-octulosonate cytidylyltransferase, mitochondrial (EC 2.7.7.38), 1 protein: 3-deoxy-alpha-D-manno-oct-2-ulosonate + CTP = CMP-3-deoxy-beta-D-manno-octulosonate + diphosphate

Pathway: CMP-3-deoxy-D-manno-octulosonate biosynthesis (nucleotide-sugar biosynthesis).
